SynGO synapse annotation of Scg2
Organism: Mus musculus
Type: Gene Ontology causal activity model
Rationale: Figure 7: Immunogold labelling for SgII is displayed in the hippocampus with D and E: LDCVs (marked by white arrowhead) and SSV-accumulating terminal processes (marked by black arrowhead) Figure 8: Immunogold labelling for SgII in the cerebellum with G-J: post-synaptic elements (marked by arrows), LDCVs (white arrowheads) and SSV accumulating portions (black arrowheads) Note on Antibody used: The paper describes the antibody production protocol. cDNA fragments encoding the C terminal 26 amino acids of mouse SgII (552-577 amino acid residues, GenBank accession number BC048249) was obtained by PCR and subcloned into a thepGEX4T-2 plasmid (Amersham Bioscience, Piscataway, NJ, USA)for expression of glutathione S-transferase (GST) fusion proteins. GST fusion proteins were purified using glutathione-Sepharose 4B (Amer-sham Bioscience), and used for immunization of female New Zealand white rabbits and guinea-pigs. Antigens were emulsified with Freund's complete or incomplete adjuvant (Difco, Detroit, MI, USA) and injected subcutaneously at intervals of 2 weeks. After the sixth injection, immunoglobulins specific to antigens were affinity-purified using GST-free polypeptides coupled to cyanogen bromide-activated Sepharose 4B (Amersham Bioscience). GST-free peptides were prepared by in-column thrombin digestion of GST fusion proteins bound to glutathione-Sepharose 4B media. The specificities of these antibodies were confirmed by immunoblotting (see Fig. 2A; Supporting Information Fig. S1; Pohl et al., 1992; Alvarez-Boladoet al. , 1996). Experimental description: C57BL mice at the adult stage (about 2months of age) were used

Annotated activities:
1. activity of Scg2 [electron microscopy, immunodetection assay: PMID 21044184]
   occurs in: neuronal dense core vesicle (part of hippocampal formation) [PMID 21044184]
2. activity of Scg2 [electron microscopy, immunodetection assay: PMID 21044184]
   occurs in: neuronal dense core vesicle (part of cerebellum) [PMID 21044184]

Gene products: Scg2